Protein ubiquitination in Rattus norvegicus (Rat) (part 2 of 5)

Class: Protein modification

Member: F-box/LRR-repeat protein 15, gene Fbxl15, UniProt D4ABB4
  Location: Cytoplasm
  Function: Substrate recognition component of a SCF (SKP1-CUL1-F-box protein) E3 ubiquitin-protein ligase complex which mediates the ubiquitination and subsequent proteasomal degradation of SMURF1, thereby acting as a positive regulator of the BMP signaling pathway. Required for dorsal/ventral pattern formation. Also mediates ubiquitination of SMURF2 and WWP2 (By similarity). Required for bone mass maintenance.
Member: F-box only protein 11, gene Fbxo11, UniProt Q7TSL3
  Location: Nucleus. Chromosome
  Function: Substrate recognition component of a SCF (SKP1-CUL1-F-box protein) E3 ubiquitin-protein ligase complex which mediates the ubiquitination and subsequent proteasomal degradation of target proteins, such as CIITA, DTL/CDT2, BCL6, SNAI1 and PRDM1/BLIMP1. The SCF(FBXO11) complex mediates ubiquitination and degradation of BCL6, thereby playing a role in the germinal center B-cells terminal differentiation toward memory B-cells and plasma cells. The SCF(FBXO11) complex also mediates ubiquitination and degradation of DTL, an important step for the regulation of TGF-beta signaling, cell migration and the timing of the cell-cycle progression and exit. The SCF(FBXO11) complex also catalyzes ubiquitination and degradation of GSK3B-phosphorylated SNAI1. Binds to and neddylates phosphorylated p53/TP53, inhibiting its transcriptional activity. Plays a role in the regulatiom of erythropoiesis but not myelopoiesis or megakaryopoiesis. Mechanistically, activates erythroid genes by mediating the degradation of BAHD1, a heterochromatin-associated protein that recruits corepressors to H3K27me3 marks. Participates in macrophage cell death and inflammation in response to bacterial toxins by regulating the expression of complement 5a receptor 1/C5AR1 and IL-1beta. Acts as a critical regulator to determine the level of MHC-II by mediating the recognition of degron at the P/S/T domain of CIITA leading to its ubiquitination and subsequent degradation via the proteasome. Participates in the antiviral repsonse by initiating the activation of TBK1-IRF3-IFN-I axis. Mediates the 'Lys-63'-linked ubiquitination of TRAF3 to strengthen the interaction between TRAF3 and TBK1.
  Evidence for the pathway: by similarity
Member: F-box only protein 25, gene Fbxo25, UniProt Q641X7
  Location: Nucleus
  Function: Substrate-recognition component of the SCF (SKP1-CUL1-F-box protein)-type E3 ubiquitin ligase complex. May play a role in accumulation of expanded polyglutamine (polyQ) protein huntingtin (HTT) (By similarity).
Member: F-box only protein 3, gene Fbxo3, UniProt D4ABP9
  Location: Nucleus
  Function: Substrate recognition component of the SCF (SKP1-CUL1-F-box protein)-type E3 ubiquitin ligase complex, SCF(FBXO3), which mediates the ubiquitination and subsequent proteasomal degradation of target proteins. Mediates the ubiquitination of HIPK2 and probably that of EP300, leading to rapid degradation by the proteasome. In the presence of PML, HIPK2 ubiquitination still occurs, but degradation is prevented. PML, HIPK2 and FBXO3 may act synergically to activate p53/TP53-dependent transactivation. The SCF(FBXO3) also acts as a regulator of inflammation by mediating ubiquitination and degradation of FBXL2 in response to lipopolysaccharide (LPS) (By similarity). The SCF(FBXO3) complex specifically recognizes FBXL2 phosphorylated at 'Thr-404' and promotes its ubiquitination (By similarity).
  Evidence for the pathway: by similarity
Member: F-box only protein 30, gene Fbxo30, UniProt Q5XI67
  Function: Substrate-recognition component of the SCF (SKP1-CUL1-F-box protein)-type E3 ubiquitin ligase complex. Required for muscle atrophy following denervation.
Member: F-box only protein 31, gene Fbxo31, UniProt B2RYN2
  Location: Cytoplasm. Cytoplasm, cytoskeleton, microtubule organizing center, centrosome
  Function: Substrate-recognition component of the SCF(FBXO31) protein ligase complex, which specifically mediates the ubiquitination of proteins amidated at their C-terminus in response to oxidative stress, leading to their degradation by the proteasome. FBXO31 specifically recognizes and binds C-terminal peptides bearing an amide: C-terminal amidation in response to oxidative stress takes place following protein fragmentation. The SCF(FBXO31) also plays a role in G1 arrest following DNA damage by mediating ubiquitination of phosphorylated cyclin-D1 (CCND1), promoting its degradation by the proteasome, resulting in G1 arrest (By similarity). The SCF(FBXO31) complex is however not a major regulator of CCND1 stability during the G1/S transition (By similarity). In response to genotoxic stress, the SCF(FBXO31) complex directs ubiquitination and degradation of phosphorylated MDM2, thereby promoting p53/TP53-mediated DNA damage response. SCF(FBXO31) complex is required for genomic integrity by catalyzing ubiquitination and degradation of cyclin-A (CCNA1 and/or CCNA2) during the G1 phase. In response to genotoxic stress, the SCF(FBXO31) complex directs ubiquitination and degradation of phosphorylated FBXO46 and MAP2K6. SCF(FBXO31) complex promotes ubiquitination and degradation of CDT1 during the G2 phase to prevent re-replication. The SCF(FBXO31) complex also mediates ubiquitination and degradation of DUSP6, OGT and PARD6A (By similarity).
  Evidence for the pathway: by similarity
Member: F-box only protein 32, gene Fbxo32, UniProt Q91Z62
  Location: Cytoplasm. Nucleus
  Function: Substrate recognition component of a SCF (SKP1-CUL1-F-box protein) E3 ubiquitin-protein ligase complex which mediates the ubiquitination and subsequent proteasomal degradation of target proteins. Probably recognizes and binds to phosphorylated target proteins during skeletal muscle atrophy. Recognizes TERF1. Negatively regulates macrophage efferocytosis by promoting the ubiquitination of the transcription factor KLF4, suppressing the receptor tyrosine kinase MERTK transcription (By similarity). Regulates LPS-induced apoptosis and mitochondrial dysfunction through ANXA1 ubiquitination and degradation (By similarity). Mediates cyclin D1 protein stabilization via 'Lys-27'-linked ubiquitination (By similarity).
Member: F-box only protein 43, gene Fbxo43, UniProt Q66H04
  Function: Required to establish and maintain the arrest of oocytes at the second meiotic metaphase until fertilization. Acts by inhibiting the anaphase-promoting complex/cyclosome (APC/C) ubiquitin ligase. Probably recognizes and binds to some phosphorylated proteins and promotes their ubiquitination and degradation (By similarity). Plays a vital role in modulating the ubiquitilation of CCNB1 and CDK1 during gametogenesis.
Member: F-box/SPRY domain-containing protein 1, gene Fbxo45, UniProt P0CH38
  Location: Secreted. Postsynaptic cell membrane. Presynaptic cell membrane. Nucleus
  Function: Component of E3 ubiquitin ligase complex consisting of FBXO45, MYCBP2 and SKP1. Functions in substrate recognition but plays also an important role in assembly of the complex (By similarity). Required for normal neuromuscular synaptogenesis, axon pathfinding and neuronal migration (By similarity). Regulates neuron migration during brain development through interaction with N-cadherin/CDH2 after secretion via a non-classical mechanism (By similarity). Plays a role in the regulation of neurotransmission at mature neurons (PubMed:19996097). May control synaptic activity by controlling UNC13A via ubiquitin dependent pathway (By similarity). Specifically recognizes TP73, promoting its ubiquitination and degradation. Polyubiquitinates NMNAT2, an adenylyltransferase that acts as an axon maintenance factor, and regulates its stability and degradation by the proteasome. Also acts by ubiquitinating FBXW7 during prolonged mitotic arrest and promotes FBXW7 proteasomal degradation. Induces subsequently an increase in mitotic slippage and prevents mitotic cell death. In response to influenza infection, mediates interferon-lambda receptor IFNLR1 polyubiquitination and degradation through the ubiquitin-proteasome system by docking with its intracellular receptor domain (By similarity).
  Evidence for the pathway: by similarity
Member: F-box only protein 46, gene Fbxo46, UniProt Q4KLY2
  Function: Substrate-recognition component of the SCF(FBXO46) protein ligase complex, which mediates the ubiquitination and degradation of target proteins. In absence of stress, the SCF(FBXO46) complex catalyzes ubiquitination and degradation of MTOR-phosphorylated FBXO31.
  Evidence for the pathway: by similarity
Member: F-box only protein 6, gene Fbxo6, UniProt Q923V4
  Location: Cytoplasm
  Function: Substrate-recognition component of the SCF(FBXO6) E3 ubiquitin ligase complex, which specifically mediates the ubiquitination of glycosylated proteins. The SCF(FBXO6) complex accepts ubiquitin from E2 ubiquitin-conjugating enzymes and then transfers it to lysine residues of protein substrates via isopeptide bonds (By similarity). Involved in endoplasmic reticulum-associated degradation pathway (ERAD) for misfolded lumenal proteins by recognizing and binding sugar chains on unfolded glycoproteins that are retrotranslocated into the cytosol and promoting their ubiquitination and subsequent degradation (By similarity). Able to recognize and bind denatured glycoproteins, which are modified with not only high-mannose but also complex-type oligosaccharides. Also recognizes sulfated glycans. Involved in DNA damage response by specifically recognizing activated CHEK1 (phosphorylated on 'Ser-345'), promoting its ubiquitination and degradation. Ubiquitination of CHEK1 is required to ensure that activated CHEK1 does not accumulate as cells progress through S phase, or when replication forks encounter transient impediments during normal DNA replication. Acts as a negative regulator of endoplasmic reticulum stress-induced apoptosis by mediating ubiquitination and degradation of ERO1A. Together with ARIH1, the SCF(FBXO6) complex is also able to catalyze ubiquitination of serine and threonine residues on target proteins via oxyester linkages, as well as ubiquitination of the 6-hydroxy group N-acetylglucosamine (GlcNAc) residue carbohydrates. In the absence of NGLY1, the SCF(FBXO6) complex recognizes and binds N-linked glycans associated with NFE2L1/NRF1 glycoprotein and recruits ARHI1: ARHI1 and UBE2L3 then ubiquitinate (1) GlcNAc residues generated by ENGASE from the N-glycans on NFE2L1/NRF1 and (2) serine and threonine residues of NFE2L1/NRF1, preventing NFE2L1/NRF1 activation (By similarity).
  Evidence for the pathway: by similarity
Member: F-box only protein 7, gene Fbxo7, UniProt Q68FS3
  Location: Cytoplasm. Nucleus. Mitochondrion. Cytoplasm, cytosol
  Function: Substrate recognition component of a SCF (SKP1-CUL1-F-box protein) E3 ubiquitin-protein ligase complex which mediates the ubiquitination and subsequent proteasomal degradation of target proteins and plays a role in several biological processes such as cell cycle, cell proliferation, or maintenance of chromosome stability. Recognizes and ubiquitinates BIRC2 and the cell cycle regulator DLGAP5. Plays a role downstream of PINK1 in the clearance of damaged mitochondria via selective autophagy (mitophagy) by targeting PRKN to dysfunctional depolarized mitochondria. Promotes MFN1 ubiquitination. Mediates the ubiquitination and proteasomal degradation of UXT isoform 2, thereby impairing the NF-kappa-B signaling pathway. Inhibits NF-kappa-B pathway also by promoting the ubiquitination of TRAF2 (By similarity). Affects the assembly state and activity of the proteasome in the cells including neurons by ubiquitinating the proteasomal subunit PSMA2 via 'Lys-63'-linked polyubiquitin chains (By similarity). Promotes 'Lys-48'-linked polyubiquitination SIRT7, leading to the hydrogen peroxide-induced cell death (By similarity).
Member: F-box only protein 9, gene Fbxo9, UniProt Q5U2X1
  Location: Cytoplasm
  Function: Substrate recognition component of a SCF (SKP1-CUL1-F-box protein) E3 ubiquitin-protein ligase complex which mediates the ubiquitination and subsequent proteasomal degradation of target proteins and plays a role in several biological processes such as cell cycle, cell proliferation, or maintenance of chromosome stability. Ubiquitinates mTORC1-bound TTI1 and TELO2 when they are phosphorylated by CK2 following growth factor deprivation, leading to their degradation. In contrast, does not mediate ubiquitination of TTI1 and TELO2 when they are part of the mTORC2 complex. As a consequence, mTORC1 is inactivated to restrain cell growth and protein translation, while mTORC2 is the activated due to the relief of feedback inhibition by mTORC1. Plays a role in maintaining epithelial cell survival by regulating the turn-over of chromatin modulator PRMT4 through ubiquitination and degradation by the proteasomal pathway (By similarity). Also regulates PPARgamma stability by facilitating PPARgamma/PPARG ubiquitination and thereby plays a role in adipocyte differentiation (By similarity).
Member: F-box/WD repeat-containing protein 5, gene Fbxw5, UniProt Q4KLI9
  Location: Cytoplasm
  Function: Substrate recognition component of both SCF (SKP1-CUL1-F-box protein) and DCX (DDB1-CUL4-X-box) E3 ubiquitin-protein ligase complexes. Substrate recognition component of the SCF(FBXW5) E3 ubiquitin-protein ligase complex which mediates the ubiquitination and subsequent proteasomal degradation of SASS6 during S phase, leading to prevent centriole reduplication. The SCF(FBXW5) complex also mediates ubiquitination and degradation of actin-regulator EPS8 during G2 phase, leading to the transient degradation of EPS8 and subsequent cell shape changes required to allow mitotic progression. Substrate-specific adapter of the DCX(FBXW5) E3 ubiquitin-protein ligase complex which mediates the polyubiquitination and subsequent degradation of TSC2. May also act as a negative regulator of MAP3K7/TAK1 signaling in the interleukin-1B (IL1B) signaling pathway (By similarity).
Member: F-box/WD repeat-containing protein 7, gene Fbxw7, UniProt D3Z902
  Location: Nucleus, nucleoplasm. Chromosome
  Function: Substrate recognition component of a SCF (SKP1-CUL1-F-box protein) E3 ubiquitin-protein ligase complex which mediates the ubiquitination and subsequent proteasomal degradation of target proteins (By similarity). Recognizes and binds phosphorylated sites/phosphodegrons within target proteins and thereafter brings them to the SCF complex for ubiquitination (By similarity). Identified substrates include cyclin-E (CCNE1 or CCNE2), JUN, MYC, NOTCH1 released notch intracellular domain (NICD), NOTCH2, MCL1, MLST8, RICTOR and probably PSEN1 (By similarity). Acts as a negative regulator of JNK signaling by binding to phosphorylated JUN and promoting its ubiquitination and subsequent degradation (By similarity). SCF(FBXW7) complex mediates the ubiquitination and subsequent degradation of NFE2L1 (By similarity). Involved in bone homeostasis and negative regulation of osteoclast differentiation (By similarity). Regulates the amplitude of the cyclic expression of hepatic core clock genes and genes involved in lipid and glucose metabolism via ubiquitination and proteasomal degradation of their transcriptional repressor NR1D1; CDK1-dependent phosphorylation of NR1D1 is necessary for SCF(FBXW7)-mediated ubiquitination (By similarity). Also able to promote 'Lys-63'-linked ubiquitination in response to DNA damage (By similarity). The SCF(FBXW7) complex facilitates double-strand break repair following phosphorylation by ATM: phosphorylation promotes localization to sites of double-strand breaks and 'Lys-63'-linked ubiquitination of phosphorylated XRCC4, enhancing DNA non-homologous end joining (By similarity).
  Evidence for the pathway: by similarity
Member: F-box/WD repeat-containing protein 8, gene Fbxw8, UniProt P0DL28
  Location: Cytoplasm, perinuclear region. Golgi apparatus. Cytoplasm, cytosol
  Function: Substrate-recognition component of the Cul7-RING(FBXW8) ubiquitin ligase complex, which mediates the ubiquitination and subsequent proteasomal degradation of target proteins (By similarity). The Cul7-RING(FBXW8) complex mediates ubiquitination and consequent degradation of GORASP1, acting as a component of the ubiquitin ligase pathway that regulates Golgi morphogenesis and dendrite patterning in brain (PubMed:21572988). Mediates ubiquitination and degradation of IRS1 in a mTOR-dependent manner: the Cul7-RING(FBXW8) complex recognizes and binds IRS1 previously phosphorylated by S6 kinase (RPS6KB1 or RPS6KB2) (By similarity). The Cul7-RING(FBXW8) complex also mediates ubiquitination of MAP4K1/HPK1: recognizes and binds autophosphorylated MAP4K1/HPK1, leading to its degradation, thereby affecting cell proliferation and differentiation (By similarity). The Cul7-RING(FBXW8) complex also mediates ubiquitination of phosphorylated cyclin-D1 (CCND1) (By similarity). The Cul7-RING(FBXW8) complex is however not a major regulator of CCND1 stability during the G1/S transition (By similarity). Associated component of the 3M complex, suggesting that it mediates some of 3M complex functions (By similarity).
Member: Protein fem-1 homolog A, gene Fem1a, UniProt Q4V890
  Location: Mitochondrion. Cytoplasm
  Function: Substrate-recognition component of a Cul2-RING (CRL2) E3 ubiquitin-protein ligase complex of the DesCEND (destruction via C-end degrons) pathway, which recognizes a C-degron located at the extreme C terminus of target proteins, leading to their ubiquitination and degradation. The C-degron recognized by the DesCEND pathway is usually a motif of less than ten residues and can be present in full-length proteins, truncated proteins or proteolytically cleaved forms. The CRL2(FEM1A) complex specifically recognizes proteins with an arginine at the C-terminus: recognizes and binds proteins ending with -Lys/Arg-Xaa-Arg and -Lys/Arg-Xaa-Xaa-Arg C-degrons, such as SIL1 or OR51B2, leading to their ubiquitination and degradation (By similarity). Involved in PGE2-EP4-mediated inhibition of inflammation of macrophages via interaction with NFKB1 and PTGER4. Promotes inflammation in brain microglia through MAP2K4/MKK4-mediated signaling (By similarity).
  Evidence for the pathway: by similarity
Member: Protein fem-1 homolog B, gene Fem1b, UniProt P0C6P7
  Regulation: Activity of the CRL2(FEM1B) complex toward FNIP1 is inhibited by BEX family proteins (BEX1, BEX2, BEX3 and/or BEX4) in absence of reductive stress. Mechanistically, BEX proteins act as pseudosubstrate inhibitors that associate with FEM1B via zinc in absence of reductive stress, thereby preventing association between FEM1B and FNIP1.
  Location: Cytoplasm. Nucleus
  Function: Substrate-recognition component of a Cul2-RING (CRL2) E3 ubiquitin-protein ligase complex of the DesCEND (destruction via C-end degrons) pathway, which recognizes a C-degron located at the extreme C terminus of target proteins, leading to their ubiquitination and degradation. The C-degron recognized by the DesCEND pathway is usually a motif of less than ten residues and can be present in full-length proteins, truncated proteins or proteolytically cleaved forms. The CRL2(FEM1B) complex specifically recognizes proteins ending with -Gly-Leu-Asp-Arg, such as CDK5R1, leading to their ubiquitination and degradation (By similarity). Also acts as a regulator of the reductive stress response by mediating ubiquitination of reduced FNIP1: in response to reductive stress, the CRL2(FEM1B) complex specifically recognizes a conserved Cys degron in FNIP1 when this degron is reduced, leading to FNIP1 degradation and subsequent activation of mitochondria to recalibrate reactive oxygen species (ROS) (By similarity). Mechanistically, recognizes and binds reduced FNIP1 through two interface zinc ions, which act as a molecular glue that recruit reduced FNIP1 to FEM1B (By similarity). Promotes ubiquitination of GLI1, suppressing GLI1 transcriptional activator activity (By similarity). Promotes ubiquitination and degradation of ANKRD37 (By similarity). Promotes ubiquitination and degradation of SLBP. Involved in apoptosis by acting as a death receptor-associated protein that mediates apoptosis (By similarity). Also involved in glucose homeostasis in pancreatic islet (By similarity). May also act as an adapter/mediator in replication stress-induced signaling that leads to the activation of CHEK1 (By similarity).
  Evidence for the pathway: by similarity
Member: E3 ubiquitin-protein ligase HACE1, gene Hace1, UniProt D3ZBM7, EC 2.3.2.26
  S-ubiquitinyl-[E2 ubiquitin-conjugating enzyme]-L-cysteine + [acceptor protein]-L-lysine = [E2 ubiquitin-conjugating enzyme]-L-cysteine + N(6)-ubiquitinyl-[acceptor protein]-L-lysine.
  Regulation: Sterically autoinhibited in its dimeric state.
  Location: Golgi apparatus, Golgi stack membrane. Cytoplasm. Endoplasmic reticulum
  Function: E3 ubiquitin-protein ligase involved in Golgi membrane fusion and regulation of small GTPases (By similarity). Acts as a regulator of Golgi membrane dynamics during the cell cycle: recruited to Golgi membrane by Rab proteins and regulates postmitotic Golgi membrane fusion (By similarity). Acts by mediating ubiquitination during mitotic Golgi disassembly, ubiquitination serving as a signal for Golgi reassembly later, after cell division (By similarity). Specifically binds GTP-bound RAC1, mediating ubiquitination and subsequent degradation of active RAC1, thereby playing a role in host defense against pathogens (By similarity). May also act as a transcription regulator via its interaction with RARB (By similarity).
  Evidence for the pathway: by similarity
Member: Protein deacetylase HDAC6, gene Hdac6, UniProt A0A8I6GM68, EC 3.5.1.-, 2.3.2.-
  N(6)-acetyl-L-lysyl-[protein] + H2O => L-lysyl-[protein] + acetate [RHEA:58108]
  N(6)-acetyl-L-lysyl-[alpha-tubulin] + H2O => L-lysyl-[alpha-tubulin] + acetate [RHEA:21548]
  Cofactors: Zn(2+)
  Location: Cytoplasm. Cytoplasm, cytoskeleton. Nucleus. Perikaryon. Cell projection, dendrite. Cell projection, axon. Cell projection, cilium. Cytoplasm, cytoskeleton, microtubule organizing center, centrosome. Cytoplasm, cytoskeleton, cilium basal body
  Evidence for the pathway: by similarity
Member: Probable E3 ubiquitin-protein ligase HERC4, gene Herc4, UniProt Q5PQN1, EC 2.3.2.26
  S-ubiquitinyl-[E2 ubiquitin-conjugating enzyme]-L-cysteine + [acceptor protein]-L-lysine = [E2 ubiquitin-conjugating enzyme]-L-cysteine + N(6)-ubiquitinyl-[acceptor protein]-L-lysine.
  Location: Cytoplasm, cytosol
  Function: Probable E3 ubiquitin-protein ligase involved in either protein trafficking or in the distribution of cellular structures. Required for spermatozoon maturation and fertility, and for the removal of the cytoplasmic droplet of the spermatozoon. E3 ubiquitin-protein ligases accept ubiquitin from an E2 ubiquitin-conjugating enzyme in the form of a thioester and then directly transfer it to targeted substrates.
Member: E3 ubiquitin-protein ligase HUWE1, gene Huwe1, UniProt P51593, EC 2.3.2.26
  S-ubiquitinyl-[E2 ubiquitin-conjugating enzyme]-L-cysteine + [acceptor protein]-L-lysine = [E2 ubiquitin-conjugating enzyme]-L-cysteine + N(6)-ubiquitinyl-[acceptor protein]-L-lysine.
  Location: Cytoplasm. Nucleus. Mitochondrion
  Evidence for the pathway: by similarity
Member: Probable E3 ubiquitin-protein ligase IRF2BPL, gene Irf2bpl, UniProt Q5EIC4, EC 2.3.2.27
  S-ubiquitinyl-[E2 ubiquitin-conjugating enzyme]-L-cysteine + [acceptor protein]-L-lysine = [E2 ubiquitin-conjugating enzyme]-L-cysteine + N(6)-ubiquitinyl-[acceptor protein]-L-lysine.
  Location: Nucleus
  Function: Probable E3 ubiquitin protein ligase involved in the proteasome-mediated ubiquitin-dependent degradation of target proteins. Through the degradation of CTNNB1, functions downstream of FOXF2 to negatively regulate the Wnt signaling pathway. Probably plays a role in the development of the central nervous system and in neuronal maintenance (By similarity). Also acts as a transcriptional regulator of genes controlling female reproductive function. May play a role in gene transcription by transactivating GNRH1 promoter and repressing PENK promoter.
  Evidence for the pathway: by similarity
Member: BTB/POZ domain-containing adapter for CUL3-mediated RhoA degradation protein 3, gene Kctd10, UniProt Q7TPL3
  Location: Nucleus
  Function: Substrate-specific adapter of a BCR (BTB-CUL3-RBX1) E3 ubiquitin ligase complex that mediates the ubiquitination of multiple substrates, leading to either their proteasomal or lysosomal degradation, or modulating their activity through non-degradative ubiquitination. Controls endothelial barrier function by mediating 'Lys-63'-linked polyubiquitination of RHOB, promoting its lysosomal degradation. Mediates polyubiquitination of CEP97, targeting it for proteasomal degradation. CEP97 degradation upon serum starvation is essential for primary cilium formation by enabling removal of the CEP97-CP110 complex from mother centrioles. Acts as a positive regulator of ferroptosis by destabilizing SLC7A11. Decreased SLC7A11 levels reduce cystine uptake and glutathione (GSH) biosynthesis, thereby promoting iron-dependent lipid peroxidation and ferroptotic cell death. In the innate immune response, mediates 'Lys-27'-linked polyubiquitination of TICAM1/TRIF at Lys-523 upon stimulation with LPS. This ubiquitination is essential for recruitment of TICAM1 to TLR3/4, thereby promoting TLR3/4-mediated immune signaling (By similarity). Negatively regulates KCTD13 stability through the ubiquitin/proteasome degradation pathway within the developing brain to control neuronal progenitor cell proliferation and differentiation (By similarity). Acts as a sensor for co-directional transcription-replication conflicts, where it helps coordinate the interaction between the replication machinery and RNA polymerase to allow DNA replication to continue through actively transcribed regions. Promotes recruitment of ubiquitin ligase complexes that remove stalled transcription factors, thereby maintaining genome stability by resolving these conflicts. Ubiquitinates TCEA2 to remodel the RNAP complex (By similarity).
  Evidence for the pathway: by similarity
Member: Kelch-like ECH-associated protein 1, gene Keap1, UniProt P57790
  Regulation: Ubiquitin ligase activity of the BCR(KEAP1) complex is inhibited by oxidative stress and electrophile metabolites such as sulforaphane. Electrophile metabolites react with reactive cysteine residues in KEAP1 and trigger non-enzymatic covalent modifications of these cysteine residues, leading to inactivate the ubiquitin ligase activity of the BCR(KEAP1) complex. Selective autophagy also inactivates the BCR(KEAP1) complex via interaction between KEAP1 and SQSTM1/p62, which sequesters the complex in inclusion bodies and promotes its degradation.
  Location: Cytoplasm. Nucleus
  Function: Substrate-specific adapter of a BCR (BTB-CUL3-RBX1) E3 ubiquitin ligase complex that regulates the response to oxidative stress by targeting NFE2L2/NRF2 for ubiquitination. KEAP1 acts as a key sensor of oxidative and electrophilic stress: in normal conditions, the BCR(KEAP1) complex mediates ubiquitination and degradation of NFE2L2/NRF2, a transcription factor regulating expression of many cytoprotective genes. In response to oxidative stress, different electrophile metabolites trigger non-enzymatic covalent modifications of highly reactive cysteine residues in KEAP1, leading to inactivate the ubiquitin ligase activity of the BCR(KEAP1) complex, promoting NFE2L2/NRF2 nuclear accumulation and expression of phase II detoxifying enzymes. In response to selective autophagy, KEAP1 is sequestered in inclusion bodies following its interaction with SQSTM1/p62, leading to inactivation of the BCR(KEAP1) complex and activation of NFE2L2/NRF2. The BCR(KEAP1) complex also mediates ubiquitination of SQSTM1/p62, increasing SQSTM1/p62 sequestering activity and degradation (By similarity). The BCR(KEAP1) complex also targets BPTF and PGAM5 for ubiquitination and degradation by the proteasome (By similarity).
  Evidence for the pathway: by similarity
Member: Kelch domain-containing protein 10, gene Klhdc10, UniProt Q5U3Y0
  Location: Nucleus. Cytoplasm
  Function: Substrate-recognition component of a Cul2-RING (CRL2) E3 ubiquitin-protein ligase complex of the DesCEND (destruction via C-end degrons) pathway, which recognizes a C-degron located at the extreme C-terminus of target proteins, leading to their ubiquitination and degradation (By similarity). The C-degron recognized by the DesCEND pathway is usually a motif of less than ten residues and can be present in full-length proteins, truncated proteins or proteolytically cleaved forms (By similarity). The CRL2(KLHDC10) complex specifically recognizes proteins with a proline-glycine (Pro-Gly) or an alanine tail (CAT tail) at the C-terminus, leading to their ubiquitination and degradation (By similarity). The CRL2(KLHDC10) complex is involved in the ribosome-associated quality control (RQC) pathway, which mediates the extraction of incompletely synthesized nascent chains from stalled ribosomes: CRL2(KLHDC10) acts downstream of NEMF and recognizes CAT tails associated with stalled nascent chains, leading to their ubiquitination and degradation (By similarity). Participates in the oxidative stress-induced cell death through MAP3K5 activation. Inhibits PPP5C phosphatase activity on MAP3K5 (By similarity). Acts as a regulator of necroptosis (By similarity).
  Evidence for the pathway: by similarity
Member: Kelch domain-containing protein 2, gene Klhdc2, UniProt Q3KRE6
  Location: Nucleus
  Function: Substrate-recognition component of a Cul2-RING (CRL2) E3 ubiquitin-protein ligase complex of the DesCEND (destruction via C-end degrons) pathway, which recognizes a C-degron located at the extreme C terminus of target proteins, leading to their ubiquitination and degradation (By similarity). The C-degron recognized by the DesCEND pathway is usually a motif of less than ten residues and can be present in full-length proteins, truncated proteins or proteolytically cleaved forms (By similarity). The CRL2(KLHDC2) complex specifically recognizes proteins with a diglycine (Gly-Gly) at the C-terminus, leading to their ubiquitination and degradation (By similarity). The CRL2(KLHDC2) complex mediates ubiquitination and degradation of truncated SELENOK and SELENOS selenoproteins produced by failed UGA/Sec decoding, which end with a diglycine (By similarity). The CRL2(KLHDC2) complex also recognizes proteolytically cleaved proteins ending with Gly-Gly, such as the N-terminal fragment of USP1, leading to their degradation (By similarity). May also act as an indirect repressor of CREB3-mediated transcription by interfering with CREB3-DNA-binding (By similarity).
  Evidence for the pathway: by similarity
Member: Kelch domain-containing protein 3, gene Klhdc3, UniProt Q6AYI2
  Location: Cytoplasm
  Function: Substrate-recognition component of a Cul2-RING (CRL2) E3 ubiquitin-protein ligase complex of the DesCEND (destruction via C-end degrons) pathway, which recognizes a C-degron located at the extreme C terminus of target proteins, leading to their ubiquitination and degradation. The C-degron recognized by the DesCEND pathway is usually a motif of less than ten residues and can be present in full-length proteins, truncated proteins or proteolytically cleaved forms. The CRL2(KLHDC3) complex specifically recognizes proteins with a glycine (Gly) at the C-terminus, leading to their ubiquitination and degradation: recognizes the C-terminal -Arg-(Xaa)n-Arg-Gly, -Arg-(Xaa)n-Lys-Gly, and -Arg-(Xaa)n-Gln-Gly degrons. The CRL2(KLHDC3) complex mediates ubiquitination and degradation of truncated SELENOV and SEPHS2 selenoproteins produced by failed UGA/Sec decoding, which end with a glycine. May be involved in meiotic recombination process.
  Evidence for the pathway: by similarity
